Candidate Homo sapiens genes, from OCR of the figure and alias matching: KRAS, HRAS, NRAS, RASA1, RGS6, PIK3CA, PIK3CB, PIK3CD, PIK3CG, PIK3R3, PIK3R4, PIK3R5, PIK3R6, PIK3R1, PIK3R2, ZHX2, ARAF, BRAF, RAF1, RALGDS, AKT1, RAC1, RAC2, RAC3, RHOG, MAP2K7, MAP2K1, MAP2K2, AKT2, AKT3, RALA, RALB, CHUK, IKBKB, IKBKG, IKBKE, TBK1, CASP1, CASP2, CASP4, CASP5, CASP6, CASP8, CASP9, CASP10, CASP12, CASP14, CASP3, CASP7, BAD, EPHB2, MAPK1, MAPK3, NFKB1, RELA, RELB, REL, NFKB2

Caption: The Ras signaling pathway. Abbreviations: AKT = protein kinase B; BAD = BCL2 antagonist of cell death; BCL-XL = B-cell lymphoma; braf = v-raf murine sarcoma viral oncogene homolog B1; ERK = extracellular signal-regulated kinase; GAP = GTPase-activating proteins; GDP = guanosine diphosphate; GTP = guanosine triphosphate; IKK = IkappaB kinase; MEK = mitogen activated protein kinase; NFκB = nuclear factor kappa B; PI3K = phosphatidylinositol 3-kinase; RAC = RAS-related c3 botulinum toxin substrate 1; RAL = RAS-like protein; RALGDS = RAL guanine nucleotide dissociation stimulator.
Paper: Emerging Molecular Biology of Pancreatic Cancer. Ralph H. Hruban, et al. Gastrointest Cancer Res. 2008 Jul-Aug;2(4 Suppl 2):S10-S15. PMC2661541, F2
Pathway figure: The Ras signaling pathway
